ykoK regulon
Streptococcus gordonii str. Challis substr. CH1, RegPrecise 3

Biological process: Magnesium homeostasis
Effector: Magnesium ion, (Mg2+)
Regulator family: RF00380
Regulog: ykoK - Streptococcaceae
Regulator type: RNA regulatory element
Size: 1 genes in 1 operons
Method: comparative genomics reconstruction; positions are relative to the first gene's start codon

Regulated operons:
Operon mgtB
  Element: AATGGAAAATCGGTA... at -430 (score 65.4)
  mgtB (SGO_1634): Mg(2+) transport ATPase, P-type (EC 3.6.3.2)
